erythrochelin biosynthetic gene cluster from Saccharopolyspora erythraea NRRL 2338 (MIBiG BGC0000349)

Organism: Saccharopolyspora erythraea NRRL 2338 (NCBI taxon 405948)
Biosynthetic class: NRPS, Type I
Locus: AM420293.1, positions 3324848-3348992
Annotation: completeness unknown, quality questionable.

Compounds
- erythrochelin: C24H41N7O11, 603.2864 Da; SMILES CC(=O)N[C@H](CCCN(O)C(C)=O)C(=O)N[C@H](CO)C(=O)N(O)CCC[C@@H]1NC(=O)[C@H](CCCN(O)C(C)=O)NC1=O; bioactivity: antibacterial, siderophore; database ids npatlas:NPA09462

Genes, in cluster order
- SACE_3032 (CAM02310.1; 297 aa, + strand): LysR-family transcriptional regulator. predicted role: regulatory
- SACE_3033 (CAM02311.1; 441 aa, + strand): putative peptide monooxygenase. predicted role: biosynthetic; domains Orn_monoox, Pyr_redox_2; EC 1.13.12.-
- SACE_3034 (CAM02312.1; 328 aa, + strand): possible ABC Fe(3+) transporter binding protein. predicted role: transport
- SACE_3035 (CAM02313.1; 5429 aa, + strand): putative non-ribosomal peptide synthetase. predicted role: biosynthetic; domain order Condensation_Starter - AMP-binding - PCP - Epimerization - TIGR01720 - Cglyc - AMP-binding - PCP - Epimerization - TIGR01720 - Cglyc - AMP-binding - PCP - Condensation_LCL - AMP-binding - PCP - Condensation_LCL
- SACE_3036 (CAM02314.1; 67 aa, + strand): MbtH protein. predicted role: biosynthetic, additional
- SACE_3037 (CAM02315.1; 585 aa, - strand): putative ABC transporter transmembrane. predicted role: transport; EC 3.6.3.-
- SACE_3038 (CAM02316.1; 545 aa, - strand): ABC transporter protein, ATP-binding component. predicted role: transport

Assembly line
Modules named Unk have no recorded position, so they may be out of order or listed twice.
Module Unk01 on SACE_3035 (NRPS type1): adenylation selecting N5-acetyl-N5-hydroxyornithine [Structure-based inference [PMID 20189106]]
Module Unk02 on SACE_3035 (NRPS type1): adenylation selecting serine [Structure-based inference [PMID 20189106]]
Module Unk03 on SACE_3035 (NRPS type1): adenylation selecting N5-hydroxyornithine [Structure-based inference [PMID 20189106]]
Module Unk04 on SACE_3035 (NRPS type1): adenylation selecting N5-acetyl-N5-hydroxyornithine [Structure-based inference [PMID 20189106]]

References: PMID 17369815, PMID 20189106